SynGO synapse annotation of Lrrtm1
GO-CAM causal activity model. Organism: Rattus norvegicus.
Rationale: Fig. 2; LRRTM1 has a synaptogenic activity when transfected in COS cells cocultured with hippocampal neurons Literal: "we measured the amount of synapsin clustering associated with transfected COS cells and not associated with MAP2-positive dendrites to exclude interneuronal synapses. Robust synaptogenic activity was observed for LRRTM1-CFP". Experimental description: Rat YFP-LRRTM1 overexpression in rat hippocampal neurons and COS cells was used Literal "Cloning full-length LRRTMs Full length cDNAs for LRRTMs were made using RT-PCR from p11 rat brain total RNA."
Gene products: Lrrtm1

Annotated activities:
1. activity of Lrrtm1 [PMID 19285470]
   part of: regulation of presynapse assembly (occurs in glutamatergic synapse (part of hippocampal formation)) [PMID 19285470]